Riok1: innate immunity interactions
Curated in InnateDB. Organism: Mus musculus.

- Stat4 interacts with Riok1 (transcriptional regulation; Riok1 dna). chromatin immunoprecipitation array, CD4-positive helper T cell, PMID 19710469